Variant: CPT2 deficiency
KEGG variant 1376v1, Homo sapiens
Type: Loss of function
Gene: CPT2  carnitine O-palmitoyltransferase 2, mitochondrial isoform 1 precursor

[Variations]
mutations; OmimVar: 600650

[Networks]
beta-Oxidation in mitochondria (nt06020)

[Diseases]
Carnitine palmitoyltransferase II deficiency (H01982)

[References]
Vladutiu GD et al. Lethal neonatal and severe late infantile forms of carnitine palmitoyltransferase II deficiency associated with compound heterozygosity for different protein truncation mutations. J Pediatr 141:734-6 (2002) PMID:12410208
